Organism: Clostridium beijerincki NCIMB 8052
Source: RegPrecise 3
Regulator type: Transcription factor
Regulation mode: repressor (activator)
Size: 1 genes in 1 operons
Method: comparative genomics reconstruction; positions are relative to the first gene's start codon

Regulated operons:
- yisU. Site: TGGTTGG-(17)-TGGTTGG at -88 (score 8.6). Genes: yisU (Cbei_2084): Hypothetical efflux transporter, LysE family.

Regulon: YdfD/YisV regulon
Biological process: Metabolite transport
Regulator family: GntR/MocR
Regulator locus tag: Cbei_2083
Regulog: YdfD/YisV - Clostridia-1
